A compound

Properties
- Formula: C15H26O
- Exact mass: 222.1984
- Mol weight: 222.37

Reactions
- trans,trans-Farnesyl diphosphate + H2O <=> this compound + Diphosphate (R11837, EC 4.2.3.172)

Classification
- Lipids > PR  Prenol lipids > PR01 Isoprenoids > PR0103 C15 isoprenoids (sesquiterpenes) > PR010319 Eudesmane sesquiterpenoids

This compound is 10-epi-Juneol.
KEGG compound C21694
Also called: 10alpha-Eudesm-4(14)-en-6alpha-ol

Cross-references
- PubChem: 350078271
